Left side:
- 13-cis-lycopene: CHEBI:177907; formula C40H56, charge 0; SMILES CC(C)=CCC/C(C)=C/C=C/C(C)=C/C=C/C(C)=C\C=C\C=C(C)\C=C\C=C(C)\C=C\C=C(/C)CCC=C(C)C
- O2 [dioxygen]: CHEBI:15379; formula O2, charge 0; SMILES O=O
Right side:
- 13-cis-10'-apo-lycopenal: CHEBI:177908; formula C27H36O, charge 0; SMILES CC(C)=CCC/C(C)=C/C=C/C(C)=C/C=C/C(C)=C\C=C\C=C(C)\C=C\C=O
- (3E,5E)-6,10-dimethylundeca-3,5,9-trien-2-one [pseudoionone]: CHEBI:67207; formula C13H20O, charge 0; SMILES CC(=O)/C=C/C=C(\C)CCC=C(C)C
Reaction SMILES (left to right): CC(C)=CCC/C(C)=C/C=C/C(C)=C/C=C/C(C)=C\C=C\C=C(C)\C=C\C=C(C)\C=C\C=C(/C)CCC=C(C)C.O=O>>[H]C(=O)/C=C/C(C)=C/C=C/C=C(C)\C=C\C=C(C)\C=C\C=C(/C)CCC=C(C)C.CC(=O)/C=C/C=C(\C)CCC=C(C)C
Status: approved, chemically balanced.

Enzymes curated in Swiss-Prot (5 proteins, 5 organisms):
- Mustela putorius furo (European domestic ferret) (Mustela furo): BCO2, Carotenoid-cleaving dioxygenase, mitochondrial (Q6QT07; physiological direction left-to-right; experimental; PMID:16672231)
- Homo sapiens (Human): BCO2, Carotenoid-cleaving dioxygenase, mitochondrial (Q9BYV7; physiological direction left-to-right; by similarity)
- Macaca fascicularis (Crab-eating macaque) (Cynomolgus monkey): BCO2, Carotenoid-cleaving dioxygenase, mitochondrial (Q8HXG8; physiological direction left-to-right; by similarity)
- Mus musculus (Mouse): Bco2, Carotenoid-cleaving dioxygenase, mitochondrial (Q99NF1; physiological direction left-to-right; by similarity)
- Pongo abelii (Sumatran orangutan) (Pongo pygmaeus abelii): BCO2, Carotenoid-cleaving dioxygenase, mitochondrial (Q5RF16; physiological direction left-to-right; by similarity)

Literature: PMID:16672231

These participants make up RHEA:68448: 13-cis-lycopene + O2 = 13-cis-10'-apo-lycopenal + (3E,5E)-6,10-dimethylundeca-3,5,9-trien-2-one
